benzoate biosynthesis I (CoA-dependent, β-oxidative)

Organisms with evidence: Nicotiana tabacum, Nicotiana attenuata, Cucumis sativus, Petunia x hybrida
Source: PlantCyc 17.0

Steps:
[cinnamoyl-CoA biosynthesis]
1. L-phenylalanine => trans-cinnamate + ammonium (EC 4.3.1.25, 4.3.1.24; PHENYLALANINE-AMMONIA-LYASE-RXN)
   enzyme: phenylalanine ammonia lyase [Arabidopsis thaliana], encoded by PAL1 (AT2G37040); evidence: PMID 7888622
2. trans-cinnamate + coenzyme A + ATP => (E)-cinnamoyl-CoA + AMP + pyrophosphate (EC 6.2.1; RXN-2001)
   enzyme: cinnamate:CoA ligase [Hypericum calycinum], encoded by CNL; activated by Mg2+, K+; inhibited by Cu2+; located in peroxisome; evidence: PMID 22992510. Note: CNL has cinnamate:CoA ligase activity based on in vitro assays. Though CNL can act on a number of substrates, the level of activity is substantially reduced when compounds other than trans-cinnamate are used in the assay. For example, CoA ligase activity is drops by almost 80% when 4-coumarate is used as the substrate. Transcripts of CNL are up-regulated following treatment with a yeast elicitor and prior to production of the hyperxanthone E phytoalexin suggesting that this enzyme helps to shunt trans-cinnamate towards benzenoid compound biosynthesis, such as hyperxanthone E biosynthesis, and away from phenylpropanoid biosynthesis. The activity of this enzyme depends on Mg2+ and K+. Optimal concentrations for these cations are 2.5 and 100 mM, respectively.
   enzyme: cinnamate:CoA ligase [Hypericum androsaemum], gene not recorded; evidence: PMID 11882941. Note: This enzymatic activity was detected in extracts of cell cultures of Hypericum androsaemum. This was the sole activity detected in the 0-30% ammonium sulfate fractions of the extract. Further testing revealed that 3-coumaric acid could also be used as a substrate by the enzyme in vitro (with only 33% of the activity observed with trans-cinnamate) but, several other cinnamic and benzoic acids were not suitable enzymes at all in vitro. The activity of this enzyme in cell cultures appears to be up-regulated by methyl jasmonate. This plant signaling defense compound also stimulates the activity of several other enzymes in the benzoate biosynthesis III (CoA-dependent, non-β-oxidative) pathway, and precedes a rise in the production of xanthones, a class of secondary metabolites made in Hypericum androsaemum.
   enzyme: trans-cinnamate:CoA ligase [Petunia x hybrida], encoded by CNL; located in peroxisome; evidence: PMID 22649270, 22771854. Note: CNL (CiNnamate:CoA Ligase),also known as AAE (Acyl Activating Enzyme), is believed to perform the first committed step in a benzenoid biosynthetic route in Petunia x hybrida [PMID 22771854, 22649270]. Recombinant His-tagged CNL affinity-purified from E.coli showed activity with 4-coumarate, trans-caffeate, and trans-cinnamate in vitro. But, it had the highest affinity for and highest catalytic activity with trans-cinnamate suggesting that this is the preferred endogenous substrate for this enzyme. CNL/AAE did not show any activity with ferulic acid, benzoic acid, or short, medium, or long-chain fatty acids. Its cinnamate:CoA ligase activity was further supported through experiments performed using a chemically refolded recombinant preparation of CNL derived from a cDNA that gives rise to a shorter protein. Several additional types of evidence support the identity of CNL/AAE as a trans-cinnamate:CoA ligase. First, changes in AAE transcripts levels seem to match those observed for other enzymes participating in the floral volatile benzenoid/phenylpropanoid biosynthetic pathway and CNL/AAE transcripts are similarly expressed at a notably higher level in petal limb tissue. Second, RNAi-based analyses reveal that knocking down CNL/AAE transcript levels compromise the ability of the plants to produce benzenoid compounds downstream of benzoyl-CoA such as phenylethylbenzoate and benzylbenzoate. Finally, CNL/AAE localizes to the peroxisome consistent with the localization of another enzyme in this pathway [PMID 22649270, 22771854, 19659733].
3. (E)-cinnamoyl-CoA + H2O <=> (S)-3-hydroxy-3-phenylpropanoyl-CoA (EC 4.2.1.17; RXN-2002)
   enzyme: cinnamoyl-CoA hydratase [Hypericum androsaemum], gene not recorded; evidence: PMID 11882941. Note: This enzyme activity could be detected in desalted cell free extracts in the absence of NAD+ and CoA. Although the identities of the final end products, acetyl-CoA and benzaldehyde were confirmed, the intermediate product, 3-hydroxy-3-phenylpropionyl-CoA was never recovered leading the researchers to suggest that a single bi-functional enzyme catalyzes two sequential reactions. There is some precedent for the existence of a similar dual activity enzyme, feruloyl-CoA hydratase / lyase in Pseudomonas fluorescens [PMID 9461612, 9611814]. Further ammonium sulfate fractionation led to an enrichment of the cinnamoyl-CoA hydratase/lyase activity in the 40-50% fraction. This partially purified enzyme had the highlest level of activity with cinnamoyl-CoA, minor activity (33%) with 3-coumaroyl-CoA, and no activity with 4-coumaroyl-CoA or 2-coumaroyl-CoA in vitro. The activity of this enzyme in cell cultures appears to be up-regulated by methyl jasmonate. This plant signaling defense compound also stimulates the activity of several other enzymes in the benzoate biosynthesis III (CoA-dependent, non-β-oxidative) pathway, and precedes a rise in the production of xanthones, a class of secondary metabolites made in Hypericum androsaemum.
4. (S)-3-hydroxy-3-phenylpropanoyl-CoA + NAD+ => 3-oxo-3-phenylpropanoyl-CoA + NADH + H+ (EC 1.1.1.35; RXN-2003)
   no enzyme is linked to this step in the database
5. 3-oxo-3-phenylpropanoyl-CoA + coenzyme A <=> benzoyl-CoA + acetyl-CoA (EC 2.3.1.16; RXN-2006)
   enzyme: 3-oxo-3-phenylpropionyl-CoA thiolase [Petunia x hybrida], encoded by KAT1; evidence: PMID 19659733. Note: The KAT1 3-ketoacyl-CoA thiolase appears to play an important role in regulating floral volatile emissions in petunia. This is reflected in its expression pattern. For example, its transcript levels are 3.6-fold (P = 0.0003) higher in petals at the start of scent emission relative than when emissions are low. Organ-based expression analyses also revealed that it is expressed most highly in petal limbs and petal tubes. KAT1 has three conserved thiolase motifs as well as a targetting signal that directs the enzyme to the peroxisome. Although the direct enzymatic activity of KAT1 has not been demonstrated yet, silencing the enzyme in petunia signficant decreased the levels of downstream compounds. For instance, during the dark high emission period, in one silenced line, the levels of benzoate, benzylbenzoate, and phenylethylbenzoate were reduced 4-fold, 30-fold, and 36-fold respectively. In addition, overall thiolase activity levels, measured using acetoacyl-CoA as a substrate, were reduced in KAT1-silenced plants.
6. benzyl alcohol + benzoyl-CoA => benzyl benzoate + coenzyme A (EC 2.3.1.196; RXN-6724)
   enzyme: benzoyl-CoA:benzyl alcohol benzoyltransferase [Petunia x hybrida], encoded by BPBT; evidence: PMID 15286288, 17194766. Note: BPBT, an important enzyme for volatile benzenoid and benzoic acid biosynthesis, is a member of the BAHD family of acyltransferases. Sequence analyses reveal that it has the typical HxxxD domain associated with catalysis in this class of enzymes. Purified recombinant BPBT accepted a wide range of substrates in in vitro reactions. But the relative specific activity was highest for the formation of benzylbenzoate from benzoyl-CoA and benzyl alcohol (19.7 +/-3.4 nkat/mg protein). It also showed roughly 90% of this level of activity when benzyl alcohol was replaced by 2-phenylethanol in the reactions. Reducing BPBT transcript levels led to reduced production of benzylbenzoate and phenylethylbenzoate in petunia flowers confirming the in vivo relevance of this enzyme for volatile benzenoid production. As expected, based on its participation in floral volatile production, transcripts for this enzyme appear to be produced predominantly in the limb of the corolla. In addition, the transcript levels vary in a diurnal pattern that matches the level of BPBT enzyme activity and benzylbenzoate production.
   enzyme: benzoyl-coenzyme A:benzyl alcohol benzoyltransferase [Clarkia breweri], encoded by BEBT; inhibited by Ca2+, Cu2+, Zn2+, Mg2+, Co2+; evidence: PMID 12226525, 9489012, 10588064. Note: The enzyme catalyzing the formation of benzylbenzoate from benzylalcohol and benzoyl Coenzyme A (benzoyl-coenzyme A:benzyl alcohol benzoyltransferase - BEBT) has been identified in Clarkia breweri using BAHD-type (acyltransferase family) protein sequences to screen a Clarkia breweri cDNA library. The obtained cDNA coding for a monomeric enzyme was recombinant expressed in <I<E. coli and its catalytic activity determined. Although BEBT could use a broad variety of substrates, some of them with higher rates than the native substrate benzyl alcohol, the catalytic efficiency (Kcat/Km) revealed the preference of BEBT for benzyl alcohol and benzoyl-coenzyme A. Moreover, benzoylbenzoate is a major volatile in Clarkia breweri and no other volatiles of this compound type have been identified in this plant. BEBT is mainly found in the stigma, which is also the origin of the strongest emission of benzylbenzoate but is also significantly induced by wounding of leaves. It has been shown that the non-scented progenitor Clarkia concinna has the BEAT genes but does not splice out the single intron in the transcripts. When the intron is spliced out the enzyme did not prefer benzyl alcohol as the major substrate, indicating that post-transcriptional mechanisms may be involved in the regulation of BEAT activity.
   enzyme: benzoyltransferase [Actinidia chinensis], encoded by AT16. Note: A cDNA clone was isolated from A. deliciosa tissue and recombinantly expressed in yeast. The encoded gene was named AT16. The recombinant protein which is a BADH acyl transferase was characterized for substrate specificity. The transcript accumulation increased by several folds in ripe ethylene treated and untreated fruits versus unripe fruit. The protein exhibited alcohol acyl transferase activity (AAT) with a strict substrate specificity for benzoyl-coa leading to the formation of volatile esters commonly found in kiwifruit [PMID 21450321].
   follows step 9
7. benzyl benzoate + H2O => H+ + benzoate + benzyl alcohol (RXN-11272)
   no enzyme is linked to this step in the database
8. benzoyl-CoA + H2O => H+ + benzoate + coenzyme A (RXN-2005)
   enzyme: benzoyl-CoA hydrolase [Arabidopsis thaliana], encoded by DHNAT2 (AT5G48950); located in peroxisome. Note: DHNAT2 has DHNA-CoA thioesterase activity based on in vitro assays using recombinant enzymes, as well as by its ability to complement a Synechocystis strain Δslr0204 that lacks this activity. In addition, a knockdown dhnat-2 mutant has reduced DHNA-CoA thioesterase activity as well as lower levels of phylloquinone [PMID 22372525]. This enzyme has a notable preference for DHNA-CoA in the in vitro assays. It shows some activity against benzoyl-CoA, but it is an order of magnitude lower than its activity against DHNA-CoA. Recombinant DHNAT2 also has no, or only trace activity when tested against, phenylacetyl-CoA, succinyl-CoA, and palmitoyl-CoA[PMID 22372525]. DHNAT2 has a peroxisomal targeting signal and a DHNAT2:GFP fusion protein appears to be a peroxisomal enzyme in vivo [PMID 22372525, 19329564, 15333753, 15208424]. Interestingly, the experimentally characterized DHNA-CoA thioesterase Slr0204 found in the cyanobacterial species Synechocystis sp. PCC 6803, does not appear to be evolutionarily related to the DHNAT enzymes from Arabidopsis. In fact, further analysis reveals that the Arabidopsis enzymes bear more similarity to proteins involved in menaquinone biosynthesis in the eubacterial order Lactobacillales. Therefore, while the Arabidopsis enzymes appear to be part of the TE11/4HBT-II-type subfamily of CoA-thioesterases, their cyanobacterial counterparts belong to their own TE12/Slr0204-type subfamily [PMID 22372525, 15307895].
   follows step 9, 5
9. benzoate + coenzyme A + ATP => benzoyl-CoA + pyrophosphate + AMP (EC 6.2.1.25; BENZOATE--COA-LIGASE-RXN)
   enzyme: 3-hydroxybenzoate-CoA ligase [Hypericum androsaemum], gene not recorded
   enzyme: benzoate-CoA ligase [Clarkia breweri], gene not recorded
   enzyme: benzoate-CoA ligase [Arabidopsis thaliana], encoded by AT1G65880; evidence: PMID 17651367. Note: Mutant analysis indicated that BZO1 (AT1G65880) is required for the biosynthesis of seed benzoyloxyglucosinolate.
   follows step 7

Genes (8): PAL1, CNL, KAT1, BPBT, BEBT, AT16, DHNAT2, AT1G65880

Identifier: PWY-6443
Pathway class: Benzoate Biosynthesis
Sub-pathways: cinnamoyl-CoA biosynthesis
Linked pathways: L-phenylalanine -> L-phenylalanine biosynthesis II
Expected taxonomic range: Embryophyta
References: PMID 20177744, 19659733, 15286288, 11219576, 9765542, 16600669, 12502351

Summary:
General Background Benzoic acid, derived from phenylalanine, is a precuror to several important benzenoid compounds, including floral scent constituents, such as phenylethylbenzoate, benzylbenzoate methylbenzoate [PMID 15286288, 12884048, 12226525, 12361714]; the defense signaling compounds salicylic acid (SA) and its derivatives [PMID 19400653, 19820324], and a number of pharmacologically active compounds, such as taxol [PMID 11095755] (rev in [PMID 16600669]). An important step in the creation of benzoic acid is the cleavage of two carbon atoms from the 3-carbon side-chain present on trans-cinnamic acid. At least three different chain-shortening routes have been proposed in plants [PMID 15286288] and there is evidence that a subset of the different pathways may operate in individual species, and may differentially contribute to benzoic acid biosynthesis within each species. For example, Petunia x hybrida has at least two pathways present (this pathway and benzoate biosynthesis II (CoA-independent, non-β-oxidative)), whereas cucumber (Cucumis sativus) and Nicotiana attenuata seem to lack the benzoate biosynthesis II (CoA-independent, non-β-oxidative) variant [PMID 11219576] and Hypericum androsaemum relies on a third pathway (benzoate biosynthesis III (CoA-dependent, non-β-oxidative)) that incorporates elements of the other two variants. A greater understanding of the metabolic pathways involved in benzoic acid biosynthesis may contribute to genetic engineering efforts aimed at altering floral scents, modifying SA-based defense responses, and increasing the production of pharmaceutically important compounds [PMID 17234289, 17511599]. Although benzoate biosynthesis has been primarily studied in plants, there is evidence that Streptomyces maritimus bacteria make benzoyl-CoA using the early steps in the benzoate biosynthesis I (CoA-dependent, β-oxidative) pathway [PMID 12502351]. About This Pathway Following the initial activation of trans-cinnamic acid with CoA, the next three steps of this pathway are expected to share similarities with the β-oxidation process involved in fatty acid metabolism. These reactions, from (E)-cinnamoyl-CoA to benzoyl-CoA will likely require the sequential activities of an enoyl-CoA hydratase, a dehydrogenase, and a thiolase [PMID 15286288]. Benzoyl-CoA can then be used to produce benzoate through at least two different routes. In petunia, the BPBT enzyme that catalyzes the formation of the volatile intermediate benzylbenzoate has been characterized [PMID 17194766, 15286288]. Benzylbenzoate can be used to produce benzoate through the activity of an esterase. Alternatively, a thioesterase may perform the conversion from benzoyl-CoA to benzoate in one step. Although many of the enzymes that are predicted to participate in this pathway have not yet been cloned or characterized in plants, radiotracer studies provide strong evidence for some of the early [PMID 11219576] and later steps in the pathway [PMID 11219576, 19659733]. The identification of two enzymes from petunia that work late in the pathway provide additional support [PMID 15286288, 19659733]. Given the importance of the many compounds that can be derived from benzoic acid, it is not surprising that the biosynthesis of benzoate is regulated [PMID 11219576], for example, by changes in the level of transcript expression for the BPBT and KAT1 enzymes [PMID 15286288, 19659733].
